Butter
Mesocricetus auratus, Comparative Toxicogenomics Database, MeSH D002079

Butter results in decreased expression of mRNA:
- HMGCR (PMID 16631440)

Interactions in context:
- [Butter co-treated with Cholesterol, Dietary] results in increased expression of APOA1 protein (PMID 15735083)

Effects on cell and tissue processes:
- [Butter co-treated with Cholesterol, Dietary] affects lipid homeostasis, in Plasma (PMID 15735083)
- [[Butter co-treated with Cholesterol, Dietary] affects lipid homeostasis] which results in increased abundance of Cholesterol, HDL, in Plasma (PMID 15735083)
- [[Butter co-treated with Cholesterol, Dietary] affects lipid homeostasis] which results in increased abundance of Triglycerides, in Plasma (PMID 15735083)
- Butter results in decreased lipid homeostasis, in Serum (PMID 16631440)
- [Butter results in decreased lipid homeostasis] which results in decreased abundance of Cholesterol, HDL, in Serum (PMID 16631440)
- [Butter results in decreased lipid homeostasis] which results in increased abundance of Cholesterol, in Serum (PMID 16631440)
- [Butter results in decreased lipid homeostasis] which results in increased abundance of Triglycerides, in Serum (PMID 16631440)
